Phospholipid metabolism in Streptococcus suis (strain 98HAH33)

Class: Lipid metabolism

Member: Phosphate acyltransferase, gene plsX (SSU98_0027), UniProt A4VYJ8, EC 2.3.1.274
  a fatty acyl-[ACP] + phosphate = an acyl phosphate + holo-[ACP] [RHEA:42292]
  Location: Cytoplasm
  Function: Catalyzes the reversible formation of acyl-phosphate (acyl-PO(4)) from acyl-[acyl-carrier-protein] (acyl-ACP). This enzyme utilizes acyl-ACP as fatty acyl donor, but not acyl-CoA.
  Evidence for the pathway: by sequence model
